MNXR207025: reaction in the MetaNetX namespace

Reaction: PMF [side 1] + Tryptophanyl-Histidyl-Methionine [side 1] = PMF [side 2] + Tryptophanyl-Histidyl-Methionine [side 2]
Mass and charge balanced. Transport between compartments.
Compounds:
- PMF (MNXM01; mnx:PMF), H, charge 1, SMILES [H+]
- Tryptophanyl-Histidyl-Methionine (MNXM1560782; vmhM:trphismet), C22H28N6O4S, charge 0, SMILES CSCCC(N=C(O)C(CC1=CN=CN1)N=C(O)C(N)CC1=CNC2=CC=CC=C12)C(=O)O

The same reaction in each source database:
- VMH TRPHISMETt: h [extracellular] + Tryptophanyl-Histidyl-Methionine [extracellular] => h [cytosol] + Tryptophanyl-Histidyl-Methionine [cytosol]
